Organism: Bacillus halodurans C-125
Source: RegPrecise 3
Regulator type: Transcription factor
Regulation mode: repressor
Size: 9 genes in 2 operons
Method: comparative genomics reconstruction; positions are relative to the first gene's start codon

Regulated operons:
- hisZ-hisG-hisD-hisB-hisH-hisA-hisF-hisIE. Sites: TCCTTTATCTTGTTAGTATA at -71 (score 4.3); TATATTAGCGAACTAAAGTA at -55 (score 5.6). Genes: hisZ (BH3584): ATP phosphoribosyltransferase regulatory subunit (EC 2.4.2.17); hisG (BH3583): ATP phosphoribosyltransferase catalytic subunit (EC 2.4.2.17); hisD (BH3582): Histidinol dehydrogenase (EC 1.1.1.23); hisB (BH3581): Imidazoleglycerol-phosphate dehydratase (EC 4.2.1.19); hisH (BH3580): Imidazole glycerol phosphate synthase amidotransferase subunit (EC 2.4.2.-); hisA (BH3579): Phosphoribosylformimino-5-aminoimidazole carboxamide ribotide isomerase (EC 5.3.1.16); hisF (BH3578): Imidazole glycerol phosphate synthase cyclase subunit (EC 4.1.3.-); hisIE (BH3577): Phosphoribosyl-AMP cyclohydrolase (EC 3.5.4.19) / Phosphoribosyl-ATP pyrophosphatase (EC 3.6.1.31).
- yuiF. Site: TGATTTAATAAACTAAAGCA at -47 (score 5.1). Genes: yuiF (BH3359): Histidine permease.

Regulon: HisR regulon
Biological process: Histidine biosynthesis
Effector: Histidine
Regulator family: TrpR
Regulator locus tag: BH0639
Regulog: HisR - Bacillales
